PIP4K2B
Type: protein
Organism: Homo sapiens
Identifier: P78356
Protein name: Phosphatidylinositol 5-phosphate 4-kinase type-2 beta

Curated causal relations that act on it:
- MAPK14 (Mitogen-activated protein kinase 14) down-regulates PIP4K2B by phosphorylation at Ser326 (SYGTPPDsPGNLLSF).
  Evidence (PMID 16949365; Homo sapiens): Inhibition of pip4kbeta activity occurs through the direct phosphorylation of pip4kbeta at ser326 by the p38 stress-activated protein kinase.